One subsystem of iAM_Pf480, a genome-scale metabolic model of Plasmodium falciparum 3D7: 1 reaction and 2 genes.
The model file names no subsystems; reactions are grouped by the subsystem or pathway that their identifiers have in BiGG, VMH, KEGG or MetaCyc, so a group may be only a fragment of its pathway.

1. Acid phosphatase (FMN), EC 3.1.3.102, 3.1.3.2
   FMN + H2O → Phosphate + Riboflavin  (cytosol)
   Genes: CPPED1 [PF3D7_1403900] or PF3D7_1430300

Genes: CPPED1, PF3D7_1430300

Subsystem: Riboflavin metabolism